Scrib-Git1-Arhgef7 complex
Mus musculus, CORUM

Functions: exocytosis; plasma membrane; synaptic transmission
Cell line: brain
Purification: anti bait coimmunoprecipitation; pull down
Reference: PMID 15182672

Subunits (3):
- Scrib (scribbled planar cell polarity): Protein scribble homolog
- Arhgef7 (Rho guanine nucleotide exchange factor): Rho guanine nucleotide exchange factor 7
- Git1 (GIT ArfGAP 1): ARF GTPase-activating protein GIT1
